microRNA: hsa-miR-193b-5p
Species: Homo sapiens
Database: DIANA-TarBase

Experimentally supported targets (98):
- ABCE1 (ATP binding cassette subfamily E member 1)
- AFF4 (ALF transcription elongation factor 4)
- AHNAK (AHNAK nucleoprotein)
- ARF4 (ARF GTPase 4)
- ARF6 (ARF GTPase 6)
- BTG2 (BTG anti-proliferation factor 2)
- CACNA1A (calcium voltage-gated channel subunit alpha1 A)
- CACNA1D (calcium voltage-gated channel subunit alpha1 D)
- CAP1 (cyclase associated actin cytoskeleton regulatory protein 1)
- CASP3 (caspase 3)
- CASP9 (caspase 9)
- CCNB1 (cyclin B1)
- CD99 (CD99 molecule (Xg blood group))
- CGN (cingulin)
- CHN1 (chimerin 1)
- CLCN5 (Cl-/H+ antiporter 5)
- CLUH (CLUH binding protein of NUMT mRNA)
- COL1A1 (collagen type I alpha 1 chain)
- COL5A1 (collagen type V alpha 1 chain)
- CPEB1 (cytoplasmic polyadenylation element binding protein 1)
- CREB3L1 (cAMP responsive element binding protein 3 like 1)
- DAG1 (dystroglycan 1)
- DDR2 (discoidin domain receptor tyrosine kinase 2)
- DLGAP4 (DLG associated protein 4)
- DOT1L (DOT1 like histone lysine methyltransferase)
- DVL3 (dishevelled segment polarity protein 3)
- FLNA (filamin A)
- FOXP2 (forkhead box P2)
- GNAS (GNAS complex locus)
- HCFC1 (host cell factor C1)
- HLA-DMB (major histocompatibility complex, class II, DM beta)
- IDI1 (isopentenyl-diphosphate delta isomerase 1)
- IDS (iduronate 2-sulfatase)
- IGLL5 (immunoglobulin lambda like polypeptide 5)
- JARID2 (jumonji and AT-rich interaction domain containing 2)
- LARP1 (La ribonucleoprotein 1, translational regulator)
- LDLR (low density lipoprotein receptor)
- LOXL4 (lysyl oxidase like 4)
- LRP11 (LDL receptor related protein 11)
- LRRC20 (leucine rich repeat containing 20)
- MACC1 (MET transcriptional regulator MACC1)
- MAML3 (mastermind like transcriptional coactivator 3)
- MATCAP2 (microtubule associated tyrosine carboxypeptidase 2)
- MBOAT2 (membrane bound glycerophospholipid O-acyltransferase 2)
- MRPS27 (mitochondrial ribosomal protein S27)
- MSN (moesin)
- NCAPD2 (non-SMC condensin I complex subunit D2)
- NFE2L1 (NFE2 like bZIP transcription factor 1)
- NFKBID (NFKB inhibitor delta)
- NIPBL (NIPBL cohesin loading factor)
- NR2F2 (nuclear receptor subfamily 2 group F member 2)
- NSD2 (nuclear receptor binding SET domain protein 2)
- NUP98 (nucleoporin 98 and 96 precursor)
- OGFOD3 (2-oxoglutarate and iron dependent oxygenase domain containing 3)
- OGT (O-linked N-acetylglucosamine (GlcNAc) transferase)
- PABPC1 (poly(A) binding protein cytoplasmic 1)
- PBX3 (PBX homeobox 3)
- PEA15 (proliferation and apoptosis adaptor protein 15)
- PEG10 (paternally expressed 10)
- PFN1 (profilin 1)
- PIGF (phosphatidylinositol glycan anchor biosynthesis class F)
- PIK3C3 (phosphatidylinositol 3-kinase catalytic subunit type 3)
- PIK3R4 (phosphoinositide-3-kinase regulatory subunit 4)
- POT1 (protection of telomeres 1)
- PREX1 (phosphatidylinositol-3,4,5-trisphosphate dependent Rac exchange factor 1)
- PRPF3 (pre-mRNA processing factor 3)
- PSIP1 (PC4 and SRSF1 interacting protein 1)
- PSMD2 (proteasome 26S subunit ubiquitin receptor, non-ATPase 2)
- RAB11B (RAB11B, member RAS oncogene family)
- RPS12 (ribosomal protein S12)
- SERPINH1 (serpin family H member 1)
- SEZ6L (seizure related 6 homolog like)
- SF1 (splicing factor 1)
- SF3B3 (splicing factor 3b subunit 3)
- SH3D19 (SH3 domain containing 19)
- SLC1A5 (solute carrier family 1 member 5)
- SMAD2 (SMAD family member 2)
- SORBS2 (sorbin and SH3 domain containing 2)
- SOX9 (SRY-box transcription factor 9)
- SP140 (SP140 nuclear body protein)
- SPTBN1 (spectrin beta, non-erythrocytic 1)
- SUPT5H (SPT5 homolog, DSIF elongation factor subunit)
- TCF12 (transcription factor 12)
- TENT4B (terminal nucleotidyltransferase 4B)
- TGOLN2 (trans-golgi network protein 2)
- THBS1 (thrombospondin 1)
- TNRC6C (trinucleotide repeat containing adaptor 6C)
- TOR1AIP1 (torsin 1A interacting protein 1)
- TRAPPC3 (trafficking protein particle complex subunit 3)
- USP10 (ubiquitin specific peptidase 10)
- WAC (WW domain containing adaptor with coiled-coil)
- ZC3H12C (zinc finger CCCH-type containing 12C)
- ZFP36L1 (ZFP36 like 1 zinc finger CCCH-type)
- ZKSCAN5 (zinc finger with KRAB and SCAN domains 5)
- ZNF106 (zinc finger protein 106)
- ZNF146 (zinc finger protein 146)
- ZNF230 (zinc finger protein 230)
- ZNF264 (zinc finger protein 264)
